Pathway: dUMP biosynthesis
Organism: Acinetobacter baumannii (strain AB0057)

Class: Pyrimidine metabolism

Sub-pathway: dUMP from dCTP (dUTP route)
Step 1 of 2: dCTP deaminase, gene dcd (AB57_0835), UniProt B7I774, EC 3.5.4.13
  dCTP + H2O + H(+) = dUTP + NH4(+) [RHEA:22680]
  Evidence for the pathway: by sequence model
Step 2 of 2: Deoxyuridine 5'-triphosphate nucleotidohydrolase, gene dut (AB57_0934), UniProt B7I7U2, EC 3.6.1.23
  dUTP + H2O = dUMP + diphosphate + H(+) [RHEA:10248]
  Cofactors: Mg(2+)
  Function: This enzyme is involved in nucleotide metabolism: it produces dUMP, the immediate precursor of thymidine nucleotides and it decreases the intracellular concentration of dUTP so that uracil cannot be incorporated into DNA.
  Evidence for the pathway: by sequence model
